A biochemical reaction

[Equation]
3,4-Dihydroxy-L-phenylalanine <=> Dopamine + CO2

[Compounds]
- CO2 (C00011, CO2)
- 3,4-Dihydroxy-L-phenylalanine (C00355, C9H11NO4)
- Dopamine (C03758, C8H11NO2)

[Substrate-product pairs]
- 3,4-Dihydroxy-L-phenylalanine / Dopamine (RC00299)

[Pathways]
- Tyrosine metabolism (map00350)
- Isoquinoline alkaloid biosynthesis (map00950)
- Betalain biosynthesis (map00965)
- Metabolic pathways (map01100)
- Biosynthesis of secondary metabolites (map01110)

[Modules]
- Catecholamine biosynthesis, tyrosine => dopamine => noradrenaline => adrenaline (M00042)

The reaction described above: 3,4-dihydroxy-L-phenylalanine carboxy-lyase
KEGG reaction R02080

[Enzymes]
- tyrosine decarboxylase (EC 4.1.1.25)
- aromatic-L-amino-acid decarboxylase (EC 4.1.1.28)

[Orthologs]
- tyrosine decarboxylase (TYDC, K01592): Arabidopsis TYRDC
- aromatic-L-amino-acid/L-tryptophan decarboxylase (DDC, TDC, K01593): human DDC; Arabidopsis AAS
- L-tyrosine/L-DOPA decarboxylase (TYDC, K29212)

[Cross-references]
- RHEA: 12275
